Caption: Schematic diagram illustrating cardiolipin biosynthetic pathway.
Paper: Evaluation of the cardiolipin biosynthetic pathway and its interactions in the diabetic heart. Tara L. Croston, et al. Life Sci. ;93(8):313-322. PMC3805107, Figure 1
Pathway figure: Evaluation of the cardiolipin biosynthetic pathway and its interactions in the diabetic heart
